Nigella sativa oil
Rattus norvegicus, Comparative Toxicogenomics Database, MeSH C000723271

Interactions in context:
- Nigella sativa oil inhibits the reaction [Tartrazine results in increased expression of ALPL protein] (PMID 29854586)
- Nigella sativa oil inhibits the reaction [Tartrazine results in decreased expression of CAT protein] (PMID 29854586)
- Nigella sativa oil inhibits the reaction [Tartrazine results in increased expression of GOT2 protein] (PMID 29854586)
- Nigella sativa oil inhibits the reaction [Tartrazine results in increased expression of GPT protein] (PMID 29854586)
- Nigella sativa oil inhibits the reaction [bisphenol A results in decreased phosphorylation of GSK3B protein] (PMID 33315269)
- Nigella sativa oil inhibits the reaction [Tartrazine results in decreased expression of GSR protein] (PMID 29854586)
- Nigella sativa oil inhibits the reaction [bisphenol A results in decreased phosphorylation of IRS1 protein] (PMID 33315269)
- Nigella sativa oil inhibits the reaction [Tartrazine results in decreased expression of SOD1 protein] (PMID 29854586)

Effects on cell and tissue processes:
- Nigella sativa oil inhibits the reaction [[bisphenol A affects cholesterol homeostasis] which results in increased abundance of Cholesterol], in Serum (PMID 33315269)
- Nigella sativa oil inhibits the reaction [[bisphenol A affects cholesterol homeostasis] which results in increased abundance of Cholesterol, LDL], in Serum (PMID 33315269)
- Nigella sativa oil inhibits the reaction [[bisphenol A affects glutathione metabolic process] which results in decreased abundance of Glutathione], in Liver (PMID 33315269)
- Nigella sativa oil inhibits the reaction [[bisphenol A affects insulin metabolic process] which results in increased abundance of Insulin], in Serum (PMID 33315269)
- Nigella sativa oil inhibits the reaction [[bisphenol A affects lipid oxidation] which results in increased abundance of Malondialdehyde], in Liver (PMID 33315269)
- Nigella sativa oil inhibits the reaction [Tartrazine results in increased negative regulation of low-density lipoprotein particle clearance], in Blood, Serum (PMID 29854586)
- Nigella sativa oil inhibits the reaction [Tartrazine results in increased negative regulation of very-low-density lipoprotein particle clearance], in Blood, Serum (PMID 29854586)
- Nigella sativa oil inhibits the reaction [bisphenol A affects positive regulation of blood pressure], in Cardiovascular System (PMID 33315269)
- Nigella sativa oil inhibits the reaction [Tartrazine results in increased positive regulation of cholesterol biosynthetic process], in Blood, Serum (PMID 29854586)
- Nigella sativa oil inhibits the reaction [Tartrazine results in increased positive regulation of high-density lipoprotein particle clearance], in Blood, Serum (PMID 29854586)
- Nigella sativa oil inhibits the reaction [Tartrazine results in decreased positive regulation of inflammatory response], in Liver (PMID 29854586)
- Nigella sativa oil inhibits the reaction [bisphenol A results in increased positive regulation of interleukin-6 production], in Serum (PMID 33315269)
- Nigella sativa oil inhibits the reaction [Tartrazine results in increased positive regulation of lipid catabolic process], in Blood, Serum, Liver, Kidney (PMID 29854586)
- Nigella sativa oil inhibits the reaction [Tartrazine results in increased positive regulation of triglyceride biosynthetic process], in Blood, Serum (PMID 29854586)
- Nigella sativa oil inhibits the reaction [bisphenol A results in increased positive regulation of tumor necrosis factor production], in Serum (PMID 33315269)
- Nigella sativa oil inhibits the reaction [Tartrazine results in decreased renal tubule development], in Kidney, Kidney Tubules (PMID 29854586)
- Nigella sativa oil inhibits the reaction [Tartrazine results in decreased spermatogenesis], in Testis, Spermatozoa (PMID 29854586)
- Nigella sativa oil inhibits the reaction [[bisphenol A affects triglyceride homeostasis] which results in increased abundance of Triglycerides], in Serum (PMID 33315269)
